Nicotinate and nicotinamide metabolism in Clostridioides difficile 630
Subsystem of Larocque2014 - Clostridium metabolic network reconstruction (BioModels MODEL1407050000), a genome-scale metabolic model of Clostridioides difficile 630. It holds 18 reactions.

1. NAD+ glycohydrolase, EC 3.2.2.5
   H2O + NAD+ ⇌ H+ + nicotinamide + ADP-ribose  (cytosol)

2. N-Ribosylnicotinamide:orthophosphate ribosyltransferase, EC 2.4.2.1
   phosphate + nicotinamide-beta-riboside ⇌ H+ + nicotinamide + alpha-D-ribose-1-phosphate  (cytosol)

3. Nicotinamide amidohydrolase, EC 3.5.1.19
   H2O + nicotinamide → ammonia + nicotinate  (cytosol)

4. nicotinate mononucleotide:diphosphate phosphoribosyltransferase, EC 2.4.2.11
   H2O + ATP + H+ + 5-phospho-alpha-D-ribose 1-diphosphate + nicotinate → phosphate + ADP + diphosphate + nicotinate mononucleotide  (cytosol)

5. nicotinamide-nucleotide adenylyltransferase, EC 2.7.7.18
   ATP + nicotinate mononucleotide → diphosphate + nicotinate adenine dinucleotide  (cytosol)

6. deamino-NAD+:ammonia ligase, EC 6.3.1.5
   ATP + ammonia + nicotinate adenine dinucleotide → NAD+ + diphosphate + AMP  (cytosol)

7. NAD+ synthase (glutamine-hydrolysing), EC 6.3.5.1
   H2O + ATP + nicotinate adenine dinucleotide + L-glutamine → L-glutamate + NAD+ + diphosphate + AMP  (cytosol)

8. N-ribosylnicotinamide ribohydrolase, EC 3.2.2.1
   H2O + nicotinamide-beta-riboside ⇌ H+ + nicotinamide + D-ribose  (cytosol)

9. L-aspartate:fumarate oxidoreductase, EC 1.4.3.16
   L-aspartate + fumarate → succinate + alpha-iminosuccinate  (cytosol)

10. L-aspartate:NADP+ oxidoreductase (deaminating), EC 1.4.1.21
   NADP+ + L-aspartate ⇌ H+ + NADPH + alpha-iminosuccinate  (cytosol)

11. L-aspartate:NAD+ oxidoreductase (deaminating), EC 1.4.1.21
   NAD+ + L-aspartate ⇌ NADH + H+ + alpha-iminosuccinate  (cytosol)

12. alpha-iminosucinate:dihydroxyacetone phosphate alkyltransferase, EC 2.5.1.72
   dihydroxyacetone phosphate + alpha-iminosuccinate → 2 H2O + phosphate + quinolinate  (cytosol)

13. nicotinate-nucleotide diphosphorylase (carboxylating), EC 2.4.2.19
   H+ + 5-phospho-alpha-D-ribose 1-diphosphate + quinolinate → CO2 + diphosphate + nicotinate mononucleotide  (cytosol)

14. NADP+ 2'-phosphohydrolase, EC 3.1.3.2
   H2O + NADP+ → phosphate + NAD+  (cytosol)

15. NAD+ kinase, EC 2.7.1.23
   ATP + NAD+ → ADP + NADP+  (cytosol)

16. NAD+ phosphohydrolase, EC 3.6.1.9
   H2O + NAD+ → H+ + AMP + nicotinamide mononucleotide  (cytosol)

17. nicotinamide-nucleotide adenylyltransferase (NAD+ forming), EC 2.7.7.1, 2.7.7.18
   ATP + H+ + nicotinamide mononucleotide → NAD+ + diphosphate  (cytosol)

18. Nicotinamide ribonucleotide phosphohydrolase, EC 3.1.3.5
   H2O + H+ + nicotinamide mononucleotide → phosphate + nicotinamide-beta-riboside  (cytosol)